Kinetic measurements of one enzymatic reaction
Homo sapiens: With NAD(+) or NADP(+) as acceptor (EC 1.1.1), DHRS9 (Q9BPW9). Source: Characterization of a novel type of human microsomal 3alpha -hydroxysteroid dehydrogenase: unique tissue distribution and catalytic properties (PMID 11294878).
  - forward direction; recombinant; pH 7.4, 37 °C; Km(3beta-Hydroxyandrost-5-en-17-one) 1.4e-05 ± 1e-06 M, concentration(NAD+) 0.001 M, concentration(3beta-Hydroxyandrost-5-en-17-one) 5e-07 to 2.5e-05 M, Vmax 1e-08 ± 1.667e-09 mol s^-1 g^-1
Homo sapiens: 3beta-hydroxy-Delta5-steroid dehydrogenase (EC 1.1.1.145), HSD3B1 (P14060). Source: Structure/function relationships responsible for coenzyme specificity and the isomerase activity of human type 1 3beta-Hydroxysteroid Dehydrogenase/Isomerase (PMID 12832414).
  - forward direction; rate law Michaelis-Menten; recombinant; pH 7.4, 27 °C; concentration(NAD+) 2e-05 to 0.0001 M, Km(NAD+) 3.41e-05 M, kcat 0.065 s^-1, concentration(3beta-Hydroxyandrost-5-en-17-one) 0.0001 M
  - forward direction; rate law Michaelis-Menten; recombinant; pH 7.4, 27 °C; concentration(3beta-Hydroxyandrost-5-en-17-one) 2e-06 to 0.0001 M, Km(3beta-Hydroxyandrost-5-en-17-one) 3.7e-06 M, kcat 0.055 s^-1, concentration(NAD+) 0.0001 M
  - forward direction
Mus musculus: 3beta-hydroxy-Delta5-steroid dehydrogenase (EC 1.1.1.145), Hsd3b1 (P24815). Source: Enzyme characteristics of two distinct forms of mouse 3 beta-hydroxysteroid dehydrogenase/delta 5-delta 4-isomerase complementary deoxyribonucleic acids expressed in COS-1 cells (PMID 8477648).
  - forward direction; recombinant; pH 7.4; Km(3beta-Hydroxyandrost-5-en-17-one) 1.4e-07 ± 4e-08 M, Vmax/Km(3beta-Hydroxyandrost-5-en-17-one) 0.2333 l g^-1 s^-1, concentration(NAD+) 0.0005 M, Vmax 3.333e-08 ± 3.333e-09 mol s^-1 g^-1
Mus musculus: 3beta-hydroxy-Delta5-steroid dehydrogenase (EC 1.1.1.145), Hsd3b3 (P26150). Source: Enzyme characteristics of two distinct forms of mouse 3 beta-hydroxysteroid dehydrogenase/delta 5-delta 4-isomerase complementary deoxyribonucleic acids expressed in COS-1 cells (PMID 8477648).
  - forward direction; recombinant; pH 7.4; Vmax 6.667e-10 ± 3.333e-11 mol s^-1 g^-1, concentration(NAD+) 0.0005 M, Vmax/Km(3beta-Hydroxyandrost-5-en-17-one) 0.001333 l g^-1 s^-1, Km(3beta-Hydroxyandrost-5-en-17-one) 4.9e-07 ± 6e-08 M

Reaction: NAD+ + 3beta-Hydroxyandrost-5-en-17-one <-> NADH + H+ + Androst-5-ene-3,17-dione (SABIO-RK)